Curated chemical-gene interactions, Comparative Toxicogenomics Database
Organism: Homo sapiens

Interactions in context:
- the compound inhibits the reaction [PDXK protein results in increased phosphorylation of Pyridoxal] (PMID 18346762)

Compound: pyridoxal phosphate gamma-aminobutyric acid (MeSH C059414)
